ADP-L-glycero-beta-D-manno-heptose biosynthesis in Nitrosococcus oceani (strain ATCC 19707 / BCRC 17464 / JCM 30415 / NCIMB 11848 / C-107)

Class: Nucleotide-sugar biosynthesis

Sub-pathway: ADP-L-glycero-beta-D-manno-heptose from D-glycero-beta-D-manno-heptose 7-phosphate
Step 1 of 4: Bifunctional protein HldE, gene hldE (Noc_2613), UniProt Q3J7Y0, EC 2.7.1.167, 2.7.7.70
  D-glycero-beta-D-manno-heptose 7-phosphate + ATP = D-glycero-beta-D-manno-heptose 1,7-bisphosphate + ADP + H(+) [RHEA:27473]
  D-glycero-beta-D-manno-heptose 1-phosphate + ATP + H(+) = ADP-D-glycero-beta-D-manno-heptose + diphosphate [RHEA:27465]
  Evidence for the pathway: by sequence model
Step 3 of 4: Bifunctional protein HldE, gene hldE (Noc_2613), UniProt Q3J7Y0, EC 2.7.1.167, 2.7.7.70
  D-glycero-beta-D-manno-heptose 7-phosphate + ATP = D-glycero-beta-D-manno-heptose 1,7-bisphosphate + ADP + H(+) [RHEA:27473]
  D-glycero-beta-D-manno-heptose 1-phosphate + ATP + H(+) = ADP-D-glycero-beta-D-manno-heptose + diphosphate [RHEA:27465]
  Evidence for the pathway: by sequence model
Step 4 of 4: ADP-L-glycero-D-manno-heptose-6-epimerase, gene hldD (Noc_2614), UniProt Q3J7X9, EC 5.1.3.20
  ADP-D-glycero-beta-D-manno-heptose = ADP-L-glycero-beta-D-manno-heptose [RHEA:17577]
  Cofactors: NADP(+)
  Evidence for the pathway: by sequence model
